L-methionine biosynthesis via de novo pathway in Nitrosococcus oceani (strain ATCC 19707 / BCRC 17464 / JCM 30415 / NCIMB 11848 / C-107)

Class: Amino-acid biosynthesis

Sub-pathway: L-methionine from L-homocysteine (MetE route)
Step 1 of 1: 5-methyltetrahydropteroyltriglutamate--homocysteine methyltransferase, gene metE (Noc_1739), UniProt Q3JAD5, EC 2.1.1.14
  5-methyltetrahydropteroyltri-L-glutamate + L-homocysteine = tetrahydropteroyltri-L-glutamate + L-methionine [RHEA:21196]
  Cofactors: Zn(2+)
  Evidence for the pathway: by sequence model

Sub-pathway: O-succinyl-L-homoserine from L-homoserine
Step 1 of 1: Homoserine O-succinyltransferase, gene metAS (Noc_2703), UniProt Q3J7P0, EC 2.3.1.46
  L-homoserine + succinyl-CoA = O-succinyl-L-homoserine + CoA [RHEA:22008] PMID:28581482
  Location: Cytoplasm
  Evidence for the pathway: by sequence model
